A KEGG ortholog group

## Reactions catalysed
- O-Phosphoseryl-tRNA(Cys) + Hydrogen sulfide <=> L-Cysteinyl-tRNA(Cys) + Orthophosphate (R08577)

## Pathways
- Aminoacyl-tRNA biosynthesis (map00970)

## Functional classification
- KEGG Orthology (KO) > Brite Hierarchies > Protein families: genetic information processing > Transfer RNA biogenesis
- Enzymes > 2. Transferases > 2.5  Transferring alkyl or aryl groups, other than methyl groups > 2.5.1  Transferring alkyl or aryl groups, other than methyl groups (only sub-subclass identified to date) > 2.5.1.73  O-phospho-L-seryl-tRNA:Cys-tRNA synthase
- Transfer RNA biogenesis > Prokaryotic type > Aminoacyl-tRNA synthetases (AARSs) > Other AARSs

Name of this ortholog: Sep-tRNA:Cys-tRNA synthetase
KEGG ortholog K06868
Symbol: sepcysS
EC: 2.5.1.73

## Cross-references
- COG: COG1103
- GO: 0043766

## References
- Sheppard K et al. From one amino acid to another: tRNA-dependent amino acid biosynthesis. Nucleic Acids Res 36:1813-25 (2008) doi:10.1093/nar/gkn015
- Fukunaga R and Yokoyama S. Structural insights into the second step of RNA-dependent cysteine biosynthesis in archaea: crystal structure of Sep-tRNA:Cys-tRNA synthase from Archaeoglobus fulgidus. J Mol Biol 370:128-41 (2007) doi:10.1016/j.jmb.2007.04.050
